Relations of Homo sapiens ZNF630-AS1 in Comparative Toxicogenomics Database, through Pathway Commons

ZNF630-AS1 is affected by sodium arsenite [PMID 25879800].